Automatic matches of the figure's words to Homo sapiens gene names (unchecked): GHRH, IGF1R, IGF2R, GRB2, PTEN, BAD, MTOR
Automatic matches of the figure's words to Mus musculus gene names (unchecked): Ghrh, Gh, Igf2r, Grb2, ras, Pten, Bad, Mtor

Caption: The three levels of regulation of the IGF-IR pathwayand its components. A, systemic regulation at the endocrine level. The GH-IGF-IGFBP axis is directed by the hypophysis where GH is produced. In the liver, GH stimulates the secretion of its main effector, IGF-I, as well as IGF-II and IGFBPs. B, at the tissue level, the levels of the free ligands (IGF-I and IGF-II) are regulated bythe presence of the six different IGFBPs, which bind the growth factors with high affinity, and by IGFBP-related proteins, which bind IGF-I and IGF-II with lower affinity. The formers are regulated by specific proteases. Insulin, IGF-I, and IGF-II bind to the different receptors (insulin receptors A and B, IGF-IR, and IGF-IIR) with diverse affinities, and each receptor triggers different intracellular signaling cascades. Hybrid receptors are composed by one α-subunit and one β-subunit of the IGF-IR and one α-subunit and one β-subunit of the insulin receptor. C, at the cellular level, binding of IGF-I to its receptor triggers the autophosphorylation of the later and of the adaptor proteins IRS1 to 4 and shc/ Grb-2. Activation of each of these proteins prompts different signaling cascades through the phosphatidylinositol 3-kinase/Akt and ras/raf/mitogen-activated protein/extracellular signal-regulated kinase kinase pathways. The GH-IGF-IGFBP axis controls, through these three levels of regulation, mediators of the cell cycle, apoptosis, and translation that regulate cell growth, proliferation, and differentiation, as well as energetic metabolism. D, overlapping in function between IGF-IR and IR signaling. I, in normal conditions, both pathways complement each other and there is an equilibrium in signaling between the energy and metabolic pathways and pathways that drive growth and proliferation. II, in tumor cells, IGF-IR signaling is frequently overactive, and the signaling predominance of IGF-IR turns the cells to survive apoptotic signals and to proliferate. III, specific inhibition of IGF-IR with monoclonal antibodies can switch the equilibrium toward a predominance of the insulin pathway, having significant metabolic effects. IV, tyrosine kinase inhibitors differ in specificity against IGF-IR and IR, and each drug has a different profile of toxicity-efficacy. GHRH, growth hormone releasing factor; IGFBP-rP, IGFBP-related proteins; IR-A, insulin receptor A; IR-B, insulin receptor B; PI3K, phosphatidylinositol-3-kinase; Shc, src homology 2 domain-containing.
Paper: Early drug development of inhibitors of the insulin-like growth factor-I receptor pathway: Lessons from the first clinical trials. Jordi Rodon, et al. Mol Cancer Ther. ;7(9):2575-2588. PMC3101870, F1
Pathway figure: Three levels of regulation of the IGF-IR pathwayand its components
